A biosynthetic gene cluster
Organism: Burkholderia ambifaria AMMD (NCBI taxon 339670)
Biosynthetic class: NRPS, Type I
Locus: CP000440.1, positions 1678058-1694908
Annotation: completeness unknown, quality questionable.

Genes, in cluster order
- Bamb_1525 (ABI87083.1; 248 aa, + strand): pili assembly chaperone
- Bamb_1526 (ABI87084.1; 340 aa, + strand): fimbrial protein
- Bamb_1527 (ABI87085.1; 62 aa, - strand): hypothetical protein
- Bamb_1528 (ABI87086.1; 83 aa, - strand): conserved hypothetical protein
- Bamb_1529 (ABI87087.1; 222 aa, + strand): RNA polymerase, sigma-24 subunit, RpoE. predicted role: regulatory
- Bamb_1530 (ABI87088.1; 80 aa, + strand): MbtH domain protein. predicted role: biosynthetic, additional
- Bamb_1531 (ABI87089.1; 339 aa, + strand): Taurine catabolism dioxygenase TauD/TfdA. predicted role: biosynthetic; domain order TauD
- Bamb_1532 (ABI87090.1; 283 aa, + strand): ABC transporter related protein. predicted role: transport
- Bamb_1533 (ABI87091.1; 697 aa, + strand): transport system permease protein. predicted role: transport
- Bamb_1534 (ABI87092.1; 266 aa, + strand): ferric iron reductase
- Bamb_1535 (ABI87093.1; 345 aa, + strand): periplasmic binding protein. predicted role: transport
- Bamb_1536 (ABI87094.1; 581 aa, - strand): cyclic peptide transporter. predicted role: transport

References: PMID 30181989, doi:10.3389/fcimb.2018.00305

This cluster makes cepaciachelin (MIBiG BGC0002531).

Compounds
- cepaciachelin: SMILES NCCCCNC(=O)C(CCCCNC(=O)C1=C(O)C(O)=CC=C1)NC(=O)C1=C(O)C(O)=CC=C1; database ids npatlas:NPA032790